Curated chemical-gene interactions, Comparative Toxicogenomics Database
Organism: Homo sapiens

The compound results in decreased expression of mRNA:
- TG, TPO, TSHR (PMID 21123444)

The compound results in decreased activity of protein:
- TSHR (PMID 21123444)

Interactions in context:
- TSHB protein inhibits the reaction [the compound inhibits the reaction [TSHR protein results in increased abundance of Cyclic AMP]] (PMID 21123444)
- the compound inhibits the reaction [TSHR protein results in increased abundance of Cyclic AMP] (PMID 21123444)

Compound: NCGC 00229600 (MeSH C556685)
